PSMD9 (proteasome (prosome, macropain) 26S subunit, non-ATPase, 9)
Signalling relations curated in SPIKE. Organism: Homo sapiens.

Member of: 26S proteosome (complex)
Interacts with: PSMC6 (IP) [PMID 16189514]; PSMC3 (IP) [PMID 16713569]